EC 2.7.1.210: D-erythrulose 4-kinase

Class: Transferases (EC 2.-.-.-) > Transferring phosphorus-containing groups (EC 2.7.-.-) > Phosphotransferases with an alcohol group as acceptor (EC 2.7.1.-)
Reaction catalysed:
- D-erythrulose + ATP = D-erythrulose 4-phosphate + ADP + H(+)
Rhea reactions: D-erythrulose + ATP = D-erythrulose 4-phosphate + ADP + H(+) (RHEA:48768)
Comments:
- The enzyme, characterized from the bacterium Mycobacterium smegmatis, participates in the degradation of erythritol and D-threitol.
Pathways recorded on its proteins:
- Carbohydrate metabolism; erythritol degradation (1)
- Carbohydrate metabolism; D-threitol degradation (1)

Swiss-Prot proteins (1 in 1 organisms):
- Mycolicibacterium smegmatis (strain ATCC 700084 / mc(2)155) (Mycobacterium smegmatis): derK (A0QXE4)
